Metabolic pathway of creatine/phospho-creatine
Arginine:Glycine Amidinotransferase Deficiency: The Third Inborn Error of Creatine Metabolism in Humans. Chike Bellarmine Item, et al. Am J Hum Genet. 2001 Nov;69(5):1127-1133. PMC1274356, F1

Metabolic pathway of creatine/phospho-creatine. CRTR, creatine transporter; CK, creatine kinase.
